# regulator of sigma E protease
KEGG ortholog K11749
Symbol: rseP
EC: 3.4.24.-

## Pathways
  Cell cycle - Caulobacter (map04112)

## Functional classification
  KEGG Orthology (KO) > Brite Hierarchies > Protein families: metabolism > Peptidases and inhibitors
  Peptidases and inhibitors > Metallo peptidases > Family M50: S2P protease family

## Genes in model organisms
  Escherichia coli K-12 MG1655: rseP
  Bacillus subtilis subsp. subtilis 168: rseP
  Pseudomonas aeruginosa PAO1: PA3649

## Cross-references
  COG: COG0750

## References
  Curtis PD and Brun YV. Getting in the loop: regulation of development in Caulobacter crescentus. Microbiol Mol Biol Rev 74:13-41 (2010) PMID:20197497 [Caulobacter]
  Saito A et al. Post-liberation cleavage of signal peptides is catalyzed by the site-2 protease (S2P) in bacteria. Proc Natl Acad Sci U S A 108:13740-5 (2011) doi:10.1073/pnas.1108376108
